Kinetic measurements of one enzymatic reaction
Streptomyces clavuligerus: deacetoxycephalosporin-C synthase (EC 1.14.20.1), cefE (P18548). Source: The Kinetic Properties of Various R258 Mutants of Deacetoxycephalosporin C Synthase (PMID 12631288).
  forward direction
  values for mutant R258K, pH 7.5, 22.0 °C: Km(Penicillin G) 0.007 M, kcat(Penicillin G) 0.02 s^-1, kcat/Km(Penicillin G) 2.9 M^-1 s^-1
  values for mutant R258H, pH 7.5, 22.0 °C: Km(Penicillin G) 0.0015 M, kcat(Penicillin G) 0.014 s^-1, kcat/Km(Penicillin G) 9.3 M^-1 s^-1
  values for mutant R258Q, pH 7.5, 22.0 °C: Km(Penicillin G) 0.0015 M, kcat(Penicillin G) 0.021 s^-1, kcat/Km(Penicillin G) 14 M^-1 s^-1
  values for mutant R258A, pH 7.5, 22.0 °C: Km(Penicillin G) 0.0018 M, kcat(Penicillin G) 0.02 s^-1, kcat/Km(Penicillin G) 11 M^-1 s^-1
  values for mutant R258L, pH 7.5, 22.0 °C: Km(Penicillin G) 0.0012 M, kcat(Penicillin G) 0.02 s^-1, kcat/Km(Penicillin G) 17 M^-1 s^-1
  values for mutant R258F, pH 7.5, 22.0 °C: Km(Penicillin G) 0.00084 M, kcat(Penicillin G) 0.025 s^-1, kcat/Km(Penicillin G) 30 M^-1 s^-1

Reaction: O2 + 4-Methyl-2-oxopentanoate + Penicillin G <-> H2O + CO2 + Isovaleric acid + Phenylacetyl-7-aminodeacetoxy cephalosporanic acid (SABIO-RK)